Rpia (MGI:MGI:103254)
GO-CAM causal activity model. Organism: Mus musculus.

Annotated activities:
- Rpia has ribose-5-phosphate isomerase activity [direct assay: PMID 7758956]